Pathway figure: Proteomic Landscape of Extracellular Vesicles for Diffuse Large B-Cell Lymphoma Subtyping
Paper: Proteomic Landscape of Extracellular Vesicles for Diffuse Large B-Cell Lymphoma Subtyping. Ana Sofia Carvalho, et al. Int J Mol Sci. 2021 Oct;22(20):11004. PMC8536203, F10
Possible Homo sapiens genes, matched automatically to the figure's text: LILRB2, CD22, CD72, CD79A, FCGR2B, CD19, CD81, LYN, BTK, PIK3AP1, VAV2, BLNK, GRB2, PIK3CB, PLCG2, PRKCB, DAPP1, AKT1, RAC1, PPP3CA, RAF1, MAP2K1, CARD11, MALT1, GSK3B, CHUK, IKBKG, IKBKB, NFATC1, NFKBIB, FOS, GC

Caption: B-cell receptor signaling pathway with identified proteins from EVs color coded according to log2 fold change. Log2 fold change from nonsignificantly regulated proteins based on the adjusted p value were set to zero before plotting with the R package Pathview.
